# cysteine rich bmp regulator
Organism: Homo sapiens
Source: HGNC, functional category of intercellular communication
Parent category: ligand

Members (4):
1. BMPER, CRIM1, KCP, VWCE